Ccnj: innate immunity interactions
Curated in InnateDB. Organism: Mus musculus.

Ccnj interacts with Tal1 (physical association; Ccnj dna). chromatin immunoprecipitation assay, hematopoietic progenitor cell, hematopoietic cell line, PMID 19346495